LPS lipid A biosynthesis in Ectopseudomonas mendocina (strain ymp) (Pseudomonas mendocina)

Class: Bacterial outer membrane biogenesis

Member: Bifunctional protein GlmU, gene glmU (Pmen_4605), UniProt A4Y185, EC 2.7.7.23, 2.3.1.157
  alpha-D-glucosamine 1-phosphate + acetyl-CoA = N-acetyl-alpha-D-glucosamine 1-phosphate + CoA + H(+) [RHEA:13725]
  N-acetyl-alpha-D-glucosamine 1-phosphate + UTP + H(+) = UDP-N-acetyl-alpha-D-glucosamine + diphosphate [RHEA:13509]
  Cofactors: Mg(2+)
  Location: Cytoplasm
  Evidence for the pathway: by sequence model
Member: Lipid-A-disaccharide synthase, gene lpxB (Pmen_3040), UniProt A4XWS8, EC 2.4.1.182
  a lipid X + a UDP-2-N,3-O-bis[(3R)-3-hydroxyacyl]-alpha-D-glucosamine = a lipid A disaccharide + UDP + H(+) [RHEA:67828]
  Evidence for the pathway: by sequence model
Member: UDP-3-O-acylglucosamine N-acyltransferase, gene lpxD (Pmen_3043), UniProt A4XWT1, EC 2.3.1.191
  a UDP-3-O-[(3R)-3-hydroxyacyl]-alpha-D-glucosamine + a (3R)-hydroxyacyl-[ACP] = a UDP-2-N,3-O-bis[(3R)-3-hydroxyacyl]-alpha-D-glucosamine + holo-[ACP] + H(+) [RHEA:53836]
  Evidence for the pathway: by sequence model
